A drug

[Properties]
* Formula: C21H45N3
* Exact mass: 339.3613
* Mol weight: 339.60

[Efficacy]
* Antiseptic

This drug is Hexetidine (INN).
KEGG drug D07068

[Classification]
* Anatomical Therapeutic Chemical (ATC) classification > A ALIMENTARY TRACT AND METABOLISM > A01 STOMATOLOGICAL PREPARATIONS > A01A STOMATOLOGICAL PREPARATIONS > A01AB Antiinfectives and antiseptics for local oral treatment > A01AB12 Hexetidine
* Anatomical Therapeutic Chemical (ATC) classification > G GENITO URINARY SYSTEM AND SEX HORMONES > G01 GYNECOLOGICAL ANTIINFECTIVES AND ANTISEPTICS > G01A ANTIINFECTIVES AND ANTISEPTICS, EXCL. COMBINATIONS WITH CORTICOSTEROIDS > G01AX Other antiinfectives and antiseptics > G01AX16 Hexetidine

[Comment]
* ATC code: A01AB12 G01AX16

[Cross-references]
* CAS: 141-94-6
* PubChem: 51091410
* LigandBox: D07068
* NIKKAJI: J5.810F
